A KEGG ortholog group

## Reactions catalysed
  4-Coumarate <=> 4-Hydroxystyrene + CO2 (R02952)
  Caffeate <=> 3,4-Dihydroxystyrene + CO2 (R03367)

## Functional classification
  Enzymes > 4. Lyases > 4.1  Carbon-carbon lyases > 4.1.1  Carboxy-lyases > 4.1.1.102  this ortholog

Name of this ortholog: phenacrylate decarboxylase
KEGG ortholog K20039
Symbol: FDC1
EC: 4.1.1.102

## Genes in model organisms
  Saccharomyces cerevisiae (budding yeast): FDC1

## Cross-references
  COG: COG0043

## References
  Mukai N et al. PAD1 and FDC1 are essential for the decarboxylation of phenylacrylic acids in Saccharomyces cerevisiae. J Biosci Bioeng 109:564-9 (2010) PMID:20471595
